EC 1.14.14.79: docosahexaenoic acid omega-hydroxylase

Other names: CYP4F3B; CYP4V2
Class: Oxidoreductases (EC 1.-.-.-) > Acting on paired donors, with incorporation or reduction of molecular oxygen. The oxygen incorporated need not be derived from O2 (EC 1.14.-.-) > With reduced flavin or flavoprotein as one donor, and incorporation of one atom of oxygen (EC 1.14.14.-)
Reaction catalysed:
- (4Z,7Z,10Z,13Z,16Z,19Z)-docosahexaenoate + reduced [NADPH--hemoprotein reductase] + O2 = 22-hydroxy-(4Z,7Z,10Z,13Z,16Z,19Z)-docosahexaenoate + oxidized [NADPH--hemoprotein reductase] + H2O + H(+)
Rhea reactions: (4Z,7Z,10Z,13Z,16Z,19Z)-docosahexaenoate + reduced [NADPH--hemoprotein reductase] + O2 = 22-hydroxy-(4Z,7Z,10Z,13Z,16Z,19Z)-docosahexaenoate + oxidized [NADPH--hemoprotein reductase] + H2O + H(+) (RHEA:40155)
Comments:
- A cytochrome P450 (heme-thiolate) protein isolated from human eye tissue.
- Defects in the enzyme are associated with Bietti crystalline corneoretinal dystrophy.
- The enzyme also produces some 21-hydroxydocosahexaenoate.
- Acts in a similar way on icosapentaenoic acid.
- Formerly EC 1.14.13.199.
Cofactors recorded on its proteins: heme (7)
Pathways recorded on its proteins:
- Lipid metabolism; fatty acid metabolism (4)
- Lipid metabolism; arachidonate metabolism (3)
- Cofactor degradation; phylloquinone degradation (2)
- Lipid metabolism; leukotriene B4 degradation (1)
- [Isoform CYP4F3A] (1)
- Lipid metabolism; oxylipin biosynthesis (1)
- Xenobiotic degradation (1)

Swiss-Prot proteins (7 in 4 organisms):
- Homo sapiens (Human): CYP4F2 (P78329), CYP4F3 (Q08477), CYP4F11 (Q9HBI6), CYP4V2 (Q6ZWL3)
- Mus musculus (Mouse): Cyp4v2 (Q9DBW0)
- Pongo abelii (Sumatran orangutan) (Pongo pygmaeus abelii): CYP4V2 (Q5RCN6)
- Rattus norvegicus (Rat): Cyp4v2 (A2RRT9)
